# Killer cell lectin-like receptor subfamily B member 1 (gene KLRB1, UniProt Q12918, HMDBP10742, locus 12p13); also called C-type lectin domain family 5 member B, CD161 antigen, HNKR-P1a, NKR-P1A, Natural killer cell surface protein P1A

Organism: Homo sapiens
Location: Membrane; Single-pass type II membrane protein (Potential)
General function: Involved in binding
Specific function: Plays an inhibitory role on natural killer (NK) cells cytotoxicity. Activation results in specific acid sphingomyelinase/SMPD1 stimulation with subsequent marked elevation of intracellular ceramide. Activation also leads to AKT1/PKB and RPS6KA1/RSK1 kinases stimulation as well as markedly enhanced T-cell proliferation induced by anti-CD3. Acts as a lectin that binds to the terminal carbohydrate Gal-alpha(1,3)Gal epitope as well as to the N-acetyllactosamine epitope. Binds also to CLEC2D/LLT1 as a ligand and inhibits NK cell-mediated cytotoxicity as well as interferon-gamma secretion in target cells
Domains: Lectin_C (PF00059)

## Associated metabolites
N-Acetyllactosamine; Cer(d18:1/23:0); Cer(d18:1/12:0); Cer(d18:1/18:1(9Z)); Cer(d18:1/16:0); Cer(d18:1/18:0); Cer(d18:1/20:0); Cer(d18:1/22:0); Cer(d18:1/24:1(15Z)); Cer(d18:1/26:0); Cer(d18:1/24:0); Cer(d18:1/25:0); Dihydroceramide; Cer(t18:0/16:0); Cer(d18:0/12:0); Cer(d18:0/14:0); Cer(d18:0/16:0); Cer(d18:0/18:0); Cer(d18:0/18:1(11Z)); Cer(d18:0/18:1(9Z)); Cer(d18:0/20:0); Cer(d18:0/22:0); Cer(d18:0/22:1(13Z)); Cer(d18:0/23:0); Cer(d18:0/24:0); Cer(d18:0/24:1(15Z)); Cer(d18:0/25:0); Cer(d18:0/26:0); Cer(d18:0/26:1(17Z)); Cer(d18:1/14:0); Cer(d18:1/18:1(11Z)); Cer(d18:1/22:1(13Z)); 3-O-Sulfogalactosylceramide (d18:1/24:0); Galabiosylceramide (d18:1/9Z-18:1); Galabiosylceramide (d18:1/16:0); Galabiosylceramide (d18:1/18:0); Galabiosylceramide (d18:1/20:0); Galabiosylceramide (d18:1/22:0); Galabiosylceramide (d18:1/24:1(15Z)); Galabiosylceramide (d18:1/26:1(17Z)); Galabiosylceramide (d18:1/26:0); Galabiosylceramide (d18:1/24:0); Galabiosylceramide (d18:1/25:0); LacCer(d18:1/12:0); LacCer(d18:1/24:1(15Z)); LacCer(d18:1/26:1(17Z)); LacCer(d18:1/26:0); LacCer(d18:1/25:0); Trihexosylceramide (d18:1/12:0); Trihexosylceramide (d18:1/9Z-18:1); Trihexosylceramide (d18:1/16:0); Trihexosylceramide (d18:1/18:0); Trihexosylceramide (d18:1/20:0); Trihexosylceramide (d18:1/22:0); Trihexosylceramide (d18:1/24:1(15Z)); Trihexosylceramide (d18:1/26:1(17Z)); Trihexosylceramide (d18:1/24:0); Trihexosylceramide (d18:1/25:0); Tetrahexosylceramide (d18:1/12:0); Tetrahexosylceramide (d18:1/9Z-18:1); Tetrahexosylceramide (d18:1/16:0); Tetrahexosylceramide (d18:1/18:0); Tetrahexosylceramide (d18:1/20:0); Tetrahexosylceramide (d18:1/22:0); Tetrahexosylceramide (d18:1/24:1(15Z)); Tetrahexosylceramide (d18:1/26:1(17Z)); Tetrahexosylceramide (d18:1/26:0); Tetrahexosylceramide (d18:1/24:0); Tetrahexosylceramide (d18:1/25:0); GlcCer(d18:1/12:0); GlcCer(d18:1/9Z-18:1); GlcCer(d18:1/16:0); GlcCer(d18:1/18:0); GlcCer(d18:1/20:0); GlcCer(d18:1/22:0); GlcCer(d18:1/24:1(15Z)); GlcCer(d18:1/26:1(17Z)); GlcCer(d18:1/26:0); GlcCer(d18:1/24:0); GlcCer(d18:1/25:0); LacCer(d18:1/16:0); Galactosylceramide (d18:1/16:0); Galactosylceramide (d18:1/18:0); Galactosylceramide (d18:1/20:0); Galactosylceramide (d18:1/22:0); Galactosylceramide (d18:1/24:1(15Z)); Galactosylceramide (d18:1/26:1(17Z)); Galactosylceramide (d18:1/18:1(9Z)); LacCer(d18:1/18:0); Lactosyceramide (d18:1/18:1(9Z)); LacCer(d18:1/22:0); LacCer(d18:1/24:0); Inositol-P-ceramide; Mannosyl-diinositol-phosphorylceramide; Mannosyl-inositol-phosphorylceramide; 3-O-Sulfogalactosylceramide (d18:1/12:0); 3-O-Sulfogalactosylceramide (d18:1/14:0); 3-O-Sulfogalactosylceramide (d18:1/16:0); 3-O-Sulfogalactosylceramide (d18:1/18:0); 3-O-Sulfogalactosylceramide (d18:1/20:0); 3-O-Sulfogalactosylceramide (d18:1/22:0); 3-O-Sulfogalactosylceramide (d18:1/18:1(9Z)); 3-O-Sulfogalactosylceramide (d18:1/24:1(15Z)); 3-O-Sulfogalactosylceramide (d18:1/26:1(17Z)); Galactosylceramide (d18:1/12:0); Galactosylceramide (d18:1/14:0)

## Gene Ontology
Function: binding

## References
PMID 15489334, PMID 8077657, PMID 9603467, PMID 12100027, PMID 16339512, PMID 16339513, PMID 16455998, PMID 16925668